Left side:
- L-lysine [L-lysinium(1+)]: CHEBI:32551; formula C6H15N2O2, charge 1; SMILES [NH3+]CCCC[C@H]([NH3+])C(=O)[O-]
- 2 x S-adenosyl-L-methionine [S-adenosyl-L-methionine zwitterion]: CHEBI:59789; formula C15H23N6O5S, charge 1; SMILES C[S+](CC[C@H]([NH3+])C(=O)[O-])C[C@H]1O[C@@H](n2cnc3c(N)ncnc32)[C@H](O)[C@@H]1O
Right side:
- N(6),N(6)-dimethyl-L-lysine [N6,N6-dimethyl-L-lysinium]: CHEBI:193107; formula C8H19N2O2, charge 1; SMILES C[NH+](C)CCCC[C@H]([NH3+])C(=O)[O-]
- 2 x S-adenosyl-L-homocysteine [S-adenosyl-L-homocysteine zwitterion]: CHEBI:57856; formula C14H20N6O5S, charge 0; SMILES Nc1ncnc2c1ncn2[C@@H]1O[C@H](CSCC[C@H]([NH3+])C(=O)[O-])[C@@H](O)[C@H]1O
- 2 x H(+) [hydron]: CHEBI:15378; formula H, charge 1; SMILES [H+]
Reaction SMILES (left to right): [NH3+]CCCC[C@H]([NH3+])C(=O)[O-].C[S+](CC[C@H]([NH3+])C(=O)[O-])C[C@H]1O[C@@H](N2C=NC3=C2N=CN=C3N)[C@H](O)[C@@H]1O.C[S+](CC[C@H]([NH3+])C(=O)[O-])C[C@H]1O[C@@H](N2C=NC3=C2N=CN=C3N)[C@H](O)[C@@H]1O>>C[NH+](C)CCCC[C@H]([NH3+])C(=O)[O-].NC1=NC=NC2=C1N=CN2[C@@H]1O[C@H](CSCC[C@H]([NH3+])C(=O)[O-])[C@@H](O)[C@H]1O.NC1=NC=NC2=C1N=CN2[C@@H]1O[C@H](CSCC[C@H]([NH3+])C(=O)[O-])[C@@H](O)[C@H]1O.[H+].[H+]
Status: approved, chemically balanced.

Enzymes curated in Swiss-Prot (1 proteins, 1 organisms):
- Aspergillus flavus (strain ATCC 200026 / FGSC A1120 / IAM 13836 / NRRL 3357 / JCM 12722 / SRRC 167): flvH, Methyltransferase flvH (B8NHE3; physiological direction left-to-right; experimental; PMID:31885262)

Literature: PMID:31885262

These participants make up RHEA:74523: L-lysine + 2 S-adenosyl-L-methionine = N(6),N(6)-dimethyl-L-lysine + 2 S-adenosyl-L-homocysteine + 2 H(+)
